Organism: Methanococcus vannielii (strain ATCC 35089 / DSM 1224 / JCM 13029 / OCM 148 / SB)

Sub-pathway: UMP from uracil
Step 1 of 1: Uracil phosphoribosyltransferase, gene upp (Mevan_1512), UniProt A6USD4, EC 2.4.2.9
  UMP + diphosphate = 5-phospho-alpha-D-ribose 1-diphosphate + uracil [RHEA:13017]
  Cofactors: Mg(2+)
  Regulation: Allosterically activated by GTP.
  Evidence for the pathway: by sequence model

Pathway: UMP biosynthesis via salvage pathway (pyrimidine metabolism) in Methanococcus vannielii (strain ATCC 35089 / DSM 1224 / JCM 13029 / OCM 148 / SB).
